propionyl-CoA(4-)
Type: small molecule
Organism: Homo sapiens
Identifier: CHEBI:57392

Targets:
1. propionyl-CoA(4-) (small molecule) up-regulates the quantity of (S)-methylmalonyl-CoA(5-) (small molecule) as its precursor. PMID 15890657